dysbindin domain-containing protein 1
KEGG ortholog K29075
Symbol: DBNDD1
